ZSCAN9: pathway-derived functional interactions
Reactome functional interaction network. Organism: Homo sapiens.

ZSCAN9 is acted on by [expression control] GABPA, TCF7L2.